EC 1.14.14.22: dibenzothiophene sulfone monooxygenase (BRENDA) (part 1 of 2)
Reaction: dibenzothiophene-5,5-dioxide + FMNH2 + NADH + O2 = 2'-hydroxybiphenyl-2-sulfinate + H2O + FMN + NAD+ + H+
Class: Oxidoreductases > Acting on paired donors, with incorporation or reduction of molecular oxygen > With reduced flavin or flavoprotein as one donor, and incorporation of one atom of oxygen into the other donor
Synonyms: BdsA, DBT sulfone monooxygenase, DBTO2-MO, DBTO2-monooxygenase, dibenzothiophene sulfone monooxygenase, dszA, TdsA
MetaCyc pathways: dibenzothiophene desulfurization

Matsubara, T.; Ohshiro, T.; Nishina, Y.; Izumi, Y. Purification, characterization, and overexpression of flavin reductase involved in dibenzothiophene desulfurization by Rhodococcus erythropolis D-1 (2001), Appl. Environ. Microbiol., 67, 1179-1184.
Organisms: Rhodococcus erythropolis, Rhodococcus erythropolis D-1
Protein: Q6WE15 (gene dszA) [Rhodococcus erythropolis, Rhodococcus erythropolis D-1]
Natural substrates and products: dibenzothiophene-5,5-dioxide + 2 FMNH2 + O2 -> 2'-hydroxybiphenyl-2-sulfinate + 2 FMN + H2O [Rhodococcus erythropolis, Rhodococcus erythropolis D-1]
Cofactors: FMNH2 [Rhodococcus erythropolis]; the flavin reductase, EC 1.5.1.36, from Rhodococcus erythropolis strain D-1 grown in a medium containing dibenzothiophene as the sole source of sulfur is essential for the reactions of the two monooxygenases DszC and DszA in vivo. The purified flavin reductase contains no chromogenic cofactors and has a molecular mass of 86 kDa and four identical 22-kDa subunits. The enzyme catalyzes NADH-dependent reduction of flavin mononucleotide, FMN. The flavin reductase does not catalyze reduction of any nitroaromatic compound [Rhodococcus erythropolis]
Function: metabolism (the enzyme is involved in the dibenzothiophene desulfurization pathway of Rhodococcus erythropolis strain D-1) [Rhodococcus erythropolis]; physiological function (the dibenzothiophene (DBT)-desulfurizing bacterium, Rhodococcus erythropolis D-1, removes sulfur from dibenzothiophene to form 2-hydroxybiphenyl using four enzymes, DszC, DszA, DszB, and flavin reductase) [Rhodococcus erythropolis]
Source tissue: cell culture (grown on dibenzothiophene as sole sulfur source) [Rhodococcus erythropolis]
Names used: DBT sulfone monooxygenase [Rhodococcus erythropolis]; dszA [Rhodococcus erythropolis]

Ohshiro, T.; Aoi, Y.; Torii, K.; Izumi, Y. Flavin reductase coupling with two monooxygenases involved in dibenzothiophene desulfurization: purification and characterization from a non-desulfurizing bacterium, Paenibacillus polymyxa A-1 (2002), Appl. Microbiol. Biotechnol., 59, 649-657.
Organisms: Rhodococcus erythropolis, Rhodococcus erythropolis D-1
Protein: Q6WE15 (gene dszA) [Rhodococcus erythropolis, Rhodococcus erythropolis D-1]
Natural substrates and products: dibenzothiophene-5,5-dioxide + 2 FMNH2 + O2 -> 2'-hydroxybiphenyl-2-sulfinate + 2 FMN + H2O [Rhodococcus erythropolis, Rhodococcus erythropolis D-1]
Substrates and products: analysis of the coupled reaction of DszA with the purified NADPH-preferring flavin reductase from Paenibacillus polymyxa A-1, overview [Rhodococcus erythropolis, Rhodococcus erythropolis D-1]
Cofactors: FMNH2 [Rhodococcus erythropolis]
Activators (+): NADPH-preferring flavin reductase from Paenibacillus polymyxa A-1 increases the catalytic activity of enzyme DszA 5fold compared to the activity with Rhodococcus erythropolis strain D-1 flavin reductase. The flavin reuctase from Vibrio harveyi is also stimulating. In the microbial DBT-desulfurization, flavin reductase from the non-DBT-desulfurizing bacterium is superior to that from the DBT-desulfurizing bacterium [Rhodococcus erythropolis]
Function: metabolism (the enzyme is involved in the dibenzothiophene desulfurizing metabolizing dibenzothiophene to form 2-hydroxybiphenyl without breaking the carbon skeleton, dibenzothiophene desulfurization pathway, overview) [Rhodococcus erythropolis]; physiological function (DszC and DszA catalyze monooxygenation reactions in the desulfurization of dibenzothiophene, both requiring the additional enzyme flavin reductase, which catalyzes the reduction of flavin by NAD(P)H to form reduced flavin) [Rhodococcus erythropolis]
pH optimum: 7 (assay at) [Rhodococcus erythropolis]
Temperature optimum: 30-35 °C (assay at) [Rhodococcus erythropolis]
Names used: DBT sulfone monooxygenase [Rhodococcus erythropolis]; dszA [Rhodococcus erythropolis]

Kayser, K.J.; Cleveland, L.; Park, H.S.; Kwak, J.H.; Kolhatkar, A.; Kilbane, J.J. Isolation and characterization of a moderate thermophile, Mycobacterium phlei GTIS10, capable of dibenzothiophene desulfurization (2002), Appl. Microbiol. Biotechnol., 59, 737-745.
Organisms: Mycolicibacterium phlei, Mycolicibacterium phlei GTIS10
Natural substrates and products: dibenzothiophene-5,5-dioxide + 2 FMNH2 + O2 -> 2'-hydroxybiphenyl-2-sulfinate + 2 FMN + H2O [Mycolicibacterium phlei, Mycolicibacterium phlei GTIS10]; The dszA gene encodes DBT-5,5-dioxide monooxygenase, which catalyzes the conversion of dibenzothiophene sulfone to 2'-hydroxybiphenyl-2-sulfinate [Mycolicibacterium phlei, Mycolicibacterium phlei GTIS10]
Cofactors: FMNH2 [Mycolicibacterium phlei]
Function: physiological function (Mycobacterium phlei strain GTIS10 converts dibenzothiophene to 2'-hydroxybiphenyl, determination of metabolites from dibenzothiophene, overview) [Mycolicibacterium phlei]
Source tissue: cell culture (the organism can use dibenzothiophene as a sole source of sulfur for growth at 30-52°C, it can also utilize benzothiophene and thiophene as sulfur sources for growth. Range of organosulfur substrates utilized as a sole source of sulfur for growth by Mycobacterium phlei GTIS10, best is dibenzothiophene, overview) [Mycolicibacterium phlei]
Temperature optimum: 50 °C (assay at) [Mycolicibacterium phlei]
Cloning: gene dszA, DNA and amino acid sequence determination and analysis, sequence comparison, recombinant expression of His-tagged enzyme in Escherichia coli strain DH5alpha [Mycolicibacterium phlei]
Purification: recombinant His-tagged enzyme from Escherichia coli strain DH5alpha by nickel affinty chromatography [Mycolicibacterium phlei]

Santos, S.C.; Alviano, D.S.; Alviano, C.S.; Padula, M.; Leitao, A.C.; Martins, O.B.; Ribeiro, C.M.; Sassaki, M.Y.; Matta, C.P.; Bevilaqua, J.; Sebastian, G.V.; Seldin, L. Characterization of Gordonia sp. strain F.5.25.8 capable of dibenzothiophene desulfurization and carbazole utilization (2006), Appl. Microbiol. Biotechnol., 71, 355-362.
Organisms: Gordonia sp., Gordonia sp. F.5.25.8
Natural substrates and products: dibenzothiophene-5,5-dioxide + 2 FMNH2 + O2 -> 2'-hydroxybiphenyl-2-sulfinate + 2 FMN + H2O [Gordonia sp., Gordonia sp. F.5.25.8]
Cofactors: FMNH2 [Gordonia sp.]
Function: metabolism (dibenzothiophene is converted to 2'-hydroxybiphenyl-2-sulfinate by ec1.14.14.21 and 1.14.14.22 in strain F.5.25.8, and the 2'-hydroxybiphenyl-2-sulfinate concentration does not decrease during the stationary phase. Although the production of 2'-hydroxybiphenyl-2-sulfinate appears to proceed in parallel with the increase in biomass, the relationship between the decrease in dibenzothiophene and increase in 2'-hydroxybiphenyl-2-sulfinate does not seem stoichiometricdue to the volatile nature of 2'-hydroxybiphenyl-2-sulfinate) [Gordonia sp.]
Source tissue: strain F.5.25.8 grows at 37-40°C [Gordonia sp.]

Xi, L.; Squires, C.H.; Monticello, D.J.; Childs, J.D. A flavin reductase stimulates DszA and DszC proteins of Rhodococcus erythropolis IGTS8 in vitro (1997), Biochem. Biophys. Res. Commun., 230, 73-75.
Organisms: Rhodococcus erythropolis, Rhodococcus erythropolis IGTS8 / ATCC 53968
Protein: gene dszA [Rhodococcus erythropolis, Rhodococcus erythropolis IGTS8 / ATCC 53968]
Natural substrates and products: dibenzothiophene-5,5-dioxide + 2 FMNH2 + O2 -> 2'-hydroxybiphenyl-2-sulfinate + 2 FMN + H2O [Rhodococcus erythropolis, Rhodococcus erythropolis IGTS8 / ATCC 53968]; FMN:NADPH oxidoreductase from Vibrio harveyi complements activities of purified DszA and DszC proteins. DszA and DszC are oxygenase units that do not use NAD(P)H directly, but instead use FMNH2 from a FMN:NADPH oxidoreductase for oxygenation. The oxygenase and oxidoreductase units do not interact but exchange electrons, overview. Purified DszC or DszA proteins exhibit no activity in presence of 10 mM FMN, 5 mM NADPH, oxygen, and organosulfur substrates [Rhodococcus erythropolis, Rhodococcus erythropolis IGTS8 / ATCC 53968]
Cofactors: FMNH2 (the reduced form of flavin serves as a substrate of DszA) [Rhodococcus erythropolis]; no direct activity with NAD(P)H [Rhodococcus erythropolis]
pH optimum: 7.5 (assay at) [Rhodococcus erythropolis]
Temperature optimum: 30 °C (assay at) [Rhodococcus erythropolis]

Ishii, Y.; Konishi, J.; Okada, H.; Hirasawa, K.; Onaka, T.; Suzuki, M. Operon structure and functional analysis of the genes encoding thermophilic desulfurizing enzymes of Paenibacillus sp. A11-2 (2000), Biochem. Biophys. Res. Commun., 270, 81-88.
Organisms: Paenibacillus sp., Paenibacillus sp. A11-2
Protein: tdsA (Q9LBX4) (gene tdsA) [Paenibacillus sp., Paenibacillus sp. A11-2]
Natural substrates and products: dibenzothiophene-5,5-dioxide + 2 FMNH2 + O2 -> 2'-hydroxybiphenyl-2-sulfinate + 2 FMN + H2O [Paenibacillus sp., Paenibacillus sp. A11-2]
Cofactors: FMNH2 [Paenibacillus sp.]
Subunits: x * 38900, about, sequnence calculation [Paenibacillus sp.]
Molecular weight: 38900 Da (x * 38900, about, sequnence calculation) [Paenibacillus sp.]
Temperature optimum: 37-50 °C (assay at, cell extract) [Paenibacillus sp.]
Cloning: gene tdsA, DNA and amino acid sequence determination and analysis, sequence comparisons, phylogenetic analysis, recombinant expression in Escherichia coli, coexpression with genes tdsC and tdsB, leading to established thermophilic desulfurization of dibenzothiophene in Escherichia coli host, an Escherichia coli oxidoreductase can be functionally coupled with the monooxygenases of a gram-positive thermophile. The end of tdsA shows a 4-bp overlap with the translational start site of tdsB [Paenibacillus sp.]

Li, G.Q.; Ma, T.; Li, S.S.; Li, H.; Liang, F.L.; Liu, R.L. Improvement of dibenzothiophene desulfurization activity by removing the gene overlap in the dsz operon (2007), Biosci. Biotechnol. Biochem., 71, 849-854.
Organisms: Rhodococcus erythropolis, Rhodococcus erythropolis D-1
Protein: Q6WE15 (i.e. strain DS-3, gene dszA) [Rhodococcus erythropolis, Rhodococcus erythropolis D-1]
Variants: removal of the 13-bp gap between genes dszB and dszC from the dszABC operon of wild-type strain D-1 results in a 5fold increased desulfurization activity of resting Rhodococcus erythropolis cells with redesigned dsc operon, termed strain D-2 [Rhodococcus erythropolis]
Cloning: gene dszA, recombinant expression of the complete dszABC operon, revealing that the ratio of mRNA quantity of dszA, dszB, and dszC is 11:3.3:1, the expression level of dszB is far lower than that of dszC. The termination codon of dszA and the initiation codon of dszB overlap, whereas there is a 13-bp gap between genes dszB and dszC. Quantitative analysis of dsz operon transcription by real-time PCR [Rhodococcus erythropolis]
Names used: dszA [Rhodococcus erythropolis]

Ohshiro, T.; Izumi, Y. Purification, characterization and crystallization of enzymes for dibenzothiophene desulfurization (2000), Bioseparation, 9, 185-188.
Organisms: Rhodococcus erythropolis, Rhodococcus erythropolis D-1
Protein: Q6WE15 (gene dszA) [Rhodococcus erythropolis, Rhodococcus erythropolis D-1]
Natural substrates and products: dibenzothiophene-5,5-dioxide + 2 FMNH2 + O2 -> 2'-hydroxybiphenyl-2-sulfinate + 2 FMN + H2O [Rhodococcus erythropolis, Rhodococcus erythropolis D-1]
Substrates and products: dibenz[c,e][1,2] oxathiin 6-oxide + 2 FMNH2 + O2 -> 2,2'-dihydroxybiphenyl + 2 FMN + H2O (i.e. sultine, sultine is nonenzymatically hydrolyzed to form 2'-hydroxybiphenyl 2-sulfinic acid, it is also oxidized to sultone. Once sultone is nonenzymatically formed from sultine, it is immediately converted to 2,2'-dihydroxybiphenyl by DszA) [Rhodococcus erythropolis, Rhodococcus erythropolis D-1]; dibenz[c,e][1,2]oxathiin 6,6-dioxide + 2 FMNH2 + O2 -> 2,2'-dihydroxybiphenyl + 2 FMN + H2O (i.e. sultone, sultine is nonenzymatically hydrolyzed to form 2'-hydroxybiphenyl 2-sulfinic acid, it is also oxidized to sultone. Once sultone is nonenzymatically formed from sultine, it is immediately converted to 2,2'-dihydroxybiphenyl by DszA) [Rhodococcus erythropolis, Rhodococcus erythropolis D-1]; no activity with dibenzothiophene and 2'-hydroxybiphenyl 2-sulfinic acid, substrate specificity, overview. DszA may recognize the sulfone moiety within the structure of DBT sulfone and sultone. Interaction with purified flavin reductase from the non-DBT-desulfurizing bacterium, Paenibacillus polymyxa A-1, with DszA [Rhodococcus erythropolis, Rhodococcus erythropolis D-1]
Cofactors: FMNH2 [Rhodococcus erythropolis]
Activators (+): flavin reductase (DszD) is essential for the enzyme activity of DszA [Rhodococcus erythropolis]
Specific activity: 807 µmol/min/mg (purified enzyme, pH 7.0, 35°C) [Rhodococcus erythropolis]
Function: flavin reductase (DszD) is essential for the enzyme activity of DszA [Rhodococcus erythropolis]
Subunits: homodimer (2 * 50000, SDS-PAGE) [Rhodococcus erythropolis]
Molecular weight: 50000 Da (2 * 50000, SDS-PAGE) [Rhodococcus erythropolis]; 97000 Da (gel filtration) [Rhodococcus erythropolis]
pH optimum: 7 (assay at) [Rhodococcus erythropolis]
Temperature optimum: 35 °C (assay at) [Rhodococcus erythropolis]
Purification: native enzyme 102fold to homogeneity from strain D-1 by ammonium sulfate fractionation, two different steps of anion exchange chromatography, hydrophobic interaction chromatography, gel filtration [Rhodococcus erythropolis]
Names used: DBT sulfone monooxygenase [Rhodococcus erythropolis]; dszA [Rhodococcus erythropolis]

Konishi, J.; Maruhashi, K. Residue 345 of dibenzothiophene (DBT) sulfone monooxygenase is involved in C-S bond cleavage specificity of alkylated DBT sulfones (2003), Biotechnol. Lett., 25, 1199-1202.
Organisms: Rhodococcus erythropolis, Rhodococcus erythropolis IGTS8 / ATCC 53968
Protein: gene dszA [Rhodococcus erythropolis, Rhodococcus erythropolis IGTS8 / ATCC 53968]
Natural substrates and products: dibenzothiophene-5,5-dioxide + 2 FMNH2 + O2 -> 2'-hydroxybiphenyl-2-sulfinate + 2 FMN + H2O [Rhodococcus erythropolis, Rhodococcus erythropolis IGTS8 / ATCC 53968]
Substrates and products: 3-methyldibenzothiophene-5,5-dioxide + 2 FMNH2 + O2 -> ? + 2 FMN + H2O (activity of mutant Q345A) [Rhodococcus erythropolis, Rhodococcus erythropolis IGTS8 / ATCC 53968]; no activity with 4,6-dibutyldibenzothiophene sulfone by wild-type and mutant enzymes [Rhodococcus erythropolis, Rhodococcus erythropolis IGTS8 / ATCC 53968]
Cofactors: FMNH2 [Rhodococcus erythropolis]
Function: residue Q345 is involved in C-S bond cleavage specifically for alkylated dibenzothiophene sulfone [Rhodococcus erythropolis]
Variants: L346A (site-directed mutagenesis, the mutant shows an unaltered substrate specificity compared to the wild-type enzyme) [Rhodococcus erythropolis]; Q345A (site-directed mutagenesis, the mutant strain can degrade octyl sulfide on which the wild-type strain cannot grow. the DszA change at residue 345 results in an altered C-S bond cleavage pattern of 3-methyl DBT sulfone) [Rhodococcus erythropolis]; T344A (site-directed mutagenesis, the mutant shows an unaltered substrate specificity compared to the wild-type enzyme) [Rhodococcus erythropolis]; T344A/Q345A (site-directed mutagenesis, the mutant strain can degrade octyl sulfide on which the wild-type strain cannot grow. the DszA change at residue 345 results in an altered C-S bond cleavage pattern of 3-methyl DBT sulfone) [Rhodococcus erythropolis]
Cloning: gene dszA, recombinant expression of wild-type and mutant enzymes in Escherichia coli strain JM109 [Rhodococcus erythropolis]
Names used: DBT sulfone monooxygenase [Rhodococcus erythropolis]; dibenzothiophene sulfone monooxygenase [Rhodococcus erythropolis]; dszA [Rhodococcus erythropolis]

Akhtar, N.; Ghauri, M.; Anwar, M.; Heaphy, S. Phylogenetic characterization and novelty of organic sulphur metabolizing genes of Rhodococcus spp. (Eu-32) (2015), Biotechnol. Lett., 37, 837-847.
Organisms: Rhodococcus sp., Rhodococcus sp. Eu-32
Protein: U3GQJ5 (gene dszA) [Rhodococcus sp., Rhodococcus sp. Eu-32]
Natural substrates and products: dibenzothiophene-5,5-dioxide + 2 FMNH2 + O2 -> 2'-hydroxybiphenyl-2-sulfinate + 2 FMN + H2O [Rhodococcus sp., Rhodococcus sp. Eu-32]
Cofactors: FMNH2 [Rhodococcus sp.]
Cloning: gene dszA, cloning from dszABC operon, DNA and amino acid sequence determination and analysis, sequence comparisons, phylogenetic analysis [Rhodococcus sp.]
Names used: dszA [Rhodococcus sp.]

Kobayashi, M.; Onaka, T.; Ishii, Y.; Konishi, J.; Takaki, M.; Okada, H.; Ohta, Y.; Koizumi, K.; Suzuki, M. Desulfurization of alkylated forms of both dibenzothiophene and benzothiophene by a single bacterial strain (2000), FEMS Microbiol. Lett., 187, 123-126.
Organisms: Rhodococcus erythropolis, Rhodococcus erythropolis IGTS8 / ATCC 53968
Protein: gene dszA [Rhodococcus erythropolis, Rhodococcus erythropolis IGTS8 / ATCC 53968]
Cloning: gene dszA, DNA and amino acid sequence determination and analysis [Rhodococcus erythropolis]

Mohamed, M.El-S.; Al-Yacoub, Z.H.; Vedakumar, J.V. Biocatalytic desulfurization of thiophenic compounds and crude oil by newly isolated bacteria (2015), Front. Microbiol., 6, 112.
Organisms: Rhodococcus sp., Stenotrophomonas sp.
Protein: isolate SA11, gene dszA; isolate SA31, gene dszA [Rhodococcus sp.]; isolate SA21, gene dszA [Stenotrophomonas sp.]
Natural substrates and products: dibenzothiophene-5,5-dioxide + 2 FMNH2 + O2 -> 2'-hydroxybiphenyl-2-sulfinate + 2 FMN + H2O [Rhodococcus sp., Stenotrophomonas sp.]
Cofactors: FMNH2 [Rhodococcus sp., Stenotrophomonas sp.]
Source tissue: the strain is enriched from oil contaminated soil, in presence of dibenzothiophene as the sole sulfur source [Rhodococcus sp., Stenotrophomonas sp.]
Cloning: gene dszA [Rhodococcus sp., Stenotrophomonas sp.]

Ohshiro, T.; Ishii, Y.; Matsubara, T.; Ueda, K.; Izumi, Y.; Kino, K.; Kirimura, K. Dibenzothiophene desulfurizing enzymes from moderately thermophilic bacterium Bacillus subtilis WU-S2B: purification, characterization and overexpression (2005), J. Biosci. Bioeng., 100, 266-273.
Organisms: Bacillus subtilis, Bacillus subtilis WU-S2B
Protein: gene bdsA [Bacillus subtilis, Bacillus subtilis WU-S2B]
Natural substrates and products: dibenzothiophene-5,5-dioxide + 2 FMNH2 + O2 -> 2'-hydroxybiphenyl-2-sulfinate + 2 FMN + H2O [Bacillus subtilis]
Substrates and products: coupled reaction with flavin reductase (TdsD) from thermophilic Paenibacillus sp. strain A11-2 [Bacillus subtilis]
Cofactors: FMNH2 [Bacillus subtilis]
Inhibitors (-): 1,10-phenanthroline [Bacillus subtilis]; 4-chloromercuribenzoate [Bacillus subtilis]; Ag+ [Bacillus subtilis]; biphenyl [Bacillus subtilis]; Co2+ [Bacillus subtilis]; Cu2+ [Bacillus subtilis]; EDTA [Bacillus subtilis]; Hg2+ [Bacillus subtilis]; Ni2+ [Bacillus subtilis]; Zn2+ [Bacillus subtilis]
Specific activity: 855 µmol/min/mg (purified native enzyme, pH 7.0, 50°C) [Bacillus subtilis]; 875 µmol/min/mg (purified recombinant enzyme, pH 7.0, 50°C) [Bacillus subtilis]
Subunits: homotetramer (4 * 45000, SDS-PAGE) [Bacillus subtilis]
Molecular weight: 45000 Da (4 * 45000, SDS-PAGE) [Bacillus subtilis]; 174000 Da (recombinant enzyme, gel filtration) [Bacillus subtilis]
pH optimum: 7.5 [Bacillus subtilis]
Temperature optimum: 50 °C [Bacillus subtilis]
pH stability: 6-10 (purified enzyme, stable at) [Bacillus subtilis]
Thermal stability: 50 °C (purified enzyme, 30 min, 30% activity remaning) [Bacillus subtilis]
Cloning: gene bdsA, recombinant overexpression in Escherichia coli, coexpression with chaperone groEL/groES genes [Bacillus subtilis]
Purification: native enzyme 82.6fold from strain WU-S2B by three different steps of anion exchange chromatography and one step of hydrophobic interaction chromatography, gel filtration, and another step of anion exchange chromatography, recombinant enzyme from Escherichia coli 17.0fold to homogeneity by anion exchange and hydrophobic interaction chromatography, and again anion exchange chromatography [Bacillus subtilis]
Names used: BdsA [Bacillus subtilis]; DBT sulfone monooxygenase [Bacillus subtilis]

Ohshiro, T.; Kojima, T.; Torii, K.; Kawasoe, H.; Izumi, Y. Purification and characterization of dibenzothiophene (DBT) sulfone monooxygenase, an enzyme involved in DBT desulfurization, from Rhodococcus erythropolis D-1 (1999), J. Biosci. Bioeng., 88, 610-616.
Organisms: Rhodococcus erythropolis, Rhodococcus erythropolis D-1
Protein: Q6WE15 (gene dszA) [Rhodococcus erythropolis, Rhodococcus erythropolis D-1]
Natural substrates and products: dibenzothiophene-5,5-dioxide + 2 FMNH2 + O2 -> 2'-hydroxybiphenyl-2-sulfinate + 2 FMN + H2O [Rhodococcus erythropolis, Rhodococcus erythropolis D-1]
Substrates and products: dibenz[c,e][1,2] oxathiin 6-oxide + 2 FMNH2 + O2 -> 2,2'-dihydroxybiphenyl + 2 FMN + H2O (i.e. sultine, sultine is nonenzymatically hydrolyzed to form 2'-hydroxybiphenyl 2-sulfinic acid, it is also oxidized to sultone. Once sultone is nonenzymatically formed from sultine, it is immediately converted to 2,2'-dihydroxybiphenyl by DszA) [Rhodococcus erythropolis, Rhodococcus erythropolis D-1]; dibenz[c,e][1,2]oxathiin 6,6-dioxide + 2 FMNH2 + O2 -> 2,2'-dihydroxybiphenyl + 2 FMN + H2O (i.e. sultone, sultine is nonenzymatically hydrolyzed to form 2'-hydroxybiphenyl 2-sulfinic acid, it is also oxidized to sultone. Once sultone is nonenzymatically formed from sultine, it is immediately converted to 2,2'-dihydroxybiphenyl by DszA) [Rhodococcus erythropolis, Rhodococcus erythropolis D-1]; no activity with dibenzothiophene and 2'-hydroxybiphenyl 2-sulfinic acid, substrate specificity, overview. DszA may recognize the sulfone moiety within the structure of DBT sulfone and sultone [Rhodococcus erythropolis, Rhodococcus erythropolis D-1]
Cofactors: FMNH2 (essentially required) [Rhodococcus erythropolis]; NADH flavin reductase, essentially required [Rhodococcus erythropolis]
Metals and ions: 5,5'-dithiobis(2-nitrobenzoic acid) (slightly activating at 0.1 mM) [Rhodococcus erythropolis]; Cd2+ (slightly activating at 1 mM) [Rhodococcus erythropolis]; no or poor effect by 1 mM of Al3+, Zn2+, Mg2+, semicarbazide, and NaF [Rhodococcus erythropolis]
Inhibitors (-): 1,10-phenanthroline (37% inhibition at 1 mM) [Rhodococcus erythropolis]; 2,2'-bipyridine [Rhodococcus erythropolis]; 2,2-bipyridine (62% inhibition at 1 mM) [Rhodococcus erythropolis]; 8-Quinolinol (88% inhibition at 1 mM) [Rhodococcus erythropolis]; Ca2+ (81% inhibition at 1 mM) [Rhodococcus erythropolis]; Co2+ (27% inhibition at 1 mM) [Rhodococcus erythropolis]; Cu2+ (complete inhibition at 1 mM) [Rhodococcus erythropolis]; EDTA (49% inhibition at 1 mM) [Rhodococcus erythropolis]; Fe2+ (32% inhibition at 1 mM) [Rhodococcus erythropolis]; Hg2+ (complete inhibition at 1 mM) [Rhodococcus erythropolis]; Li+ (20% inhibition at 1 mM) [Rhodococcus erythropolis]; Mn2+ (72% inhibition at 1 mM) [Rhodococcus erythropolis]; N-bromosuccinimide (17% inhibition at 1 mM) [Rhodococcus erythropolis]; N-ethylmaleimide (27% inhibition at 1 mM) [Rhodococcus erythropolis]; Ni2+ (78% inhibition at 1 mM) [Rhodococcus erythropolis]; NO3- (39% inhibition at 1 mM) [Rhodococcus erythropolis]; p-chloromercuribenzoic acid (50% inhibition at 1 mM) [Rhodococcus erythropolis]
Specific activity: 807 µmol/min/mg (purified enzyme, pH 7.0, 35°C) [Rhodococcus erythropolis]
Function: metabolism (enzyme DszA is involved in the microbial DBT desulfurization metabolism and catalyzes the conversion of dibenzothiophene sulfone to 2'-hydroxybiphenyl 2-sulfinic acid in the presence of flavin reductase with cleavage of the carbon-sulfur bond in the dibenzothiophene skeleton) [Rhodococcus erythropolis]
Subunits: homodimer (2 * 50000, SDS-PAGE) [Rhodococcus erythropolis]
Molecular weight: 50000 Da (2 * 50000, SDS-PAGE) [Rhodococcus erythropolis]; 97000 Da (gel filtration) [Rhodococcus erythropolis]
pH optimum: 7.5 [Rhodococcus erythropolis]
Temperature optimum: 35 °C [Rhodococcus erythropolis]
pH stability: 6-10 (purified enzyme, stable at) [Rhodococcus erythropolis]
Thermal stability: 35 °C (purified enzyme, stable up to) [Rhodococcus erythropolis]
Crystal structure: purified enzyme, 4°C, hanging drop vapor diffusion method, mixing of 42 mg/ml protein in 1 mM Tris-HCl buffer, pH 8.0, with an equal volume of well solution containing 12% PEG 400, 0.2 M CaCl*, and 0.01 M HEPES buffer, pH 7.5, 1 week, X-ray diffraction structure determination and analysis [Rhodococcus erythropolis]
Cloning: gene dszA, DNA and amino acid sequence determination and analysis, sequence comparisons [Rhodococcus erythropolis]
Purification: native enzyme 102fold to homogeneity by two different steps of anion exchange chromatography, followed by hydrophobic interaction chromatography, and gel filtration [Rhodococcus erythropolis]
Names used: DBT sulfone monooxygenase [Rhodococcus erythropolis]; dszA [Rhodococcus erythropolis]

Konishi, J.; Ishii, Y.; Onaka, T.; Ohta, Y.; Suzuki, M.; Maruhashi, K. Purification and characterization of dibenzothiophene sulfone monooxygenase and FMN-dependent NADH oxidoreductase from the thermophilic bacterium Paenibacillus sp. strain A11-2 (2000), J. Biosci. Bioeng., 90, 607-613.
Organisms: Paenibacillus sp., Paenibacillus sp. A11-2
Protein: tdsA (Q9LBX4) (gene tdsA) [Paenibacillus sp., Paenibacillus sp. A11-2]
Natural substrates and products: dibenzothiophene-5,5-dioxide + 2 FMNH2 + O2 -> 2'-hydroxybiphenyl-2-sulfinate + 2 FMN + H2O [Paenibacillus sp., Paenibacillus sp. A11-2]
Substrates and products: 1-methyldibenzothiophene-5,5-dioxide + 2 FMNH2 + O2 -> ? [Paenibacillus sp., Paenibacillus sp. A11-2]; 2-methyldibenzothiophene-5,5-dioxide + 2 FMNH2 + O2 -> ? [Paenibacillus sp., Paenibacillus sp. A11-2]; 3,4,6-trimethyldibenzothiophene-5,5-dioxide + 2 FMNH2 + O2 -> ? [Paenibacillus sp., Paenibacillus sp. A11-2]; 3,6-dimethyldibenzothiophene-5,5-dioxide + 2 FMNH2 + O2 -> ? [Paenibacillus sp., Paenibacillus sp. A11-2]; 3-methyldibenzothiophene-5,5-dioxide + 2 FMNH2 + O2 -> ? [Paenibacillus sp.]; 4,6-dimethyldibenzothiophene-5,5-dioxide + 2 FMNH2 + O2 -> ? [Paenibacillus sp.]; 4-methyldibenzothiophene-5,5-dioxide + 2 FMNH2 + O2 -> ? [Paenibacillus sp.]
Cofactors: FMNH2 [Paenibacillus sp.]; the purified TdsA absolutely requires an oxidoreductase for its activity, oxidoreductase TdsD is completely FMN-dependent, and FAD does not act as a cofactor. TsdD is active with NADH and NADPH to the same extent. TdsA exhibits no activity in the absence of TdsD [Paenibacillus sp.]
Metals and ions: Mg2+ (slight activation) [Paenibacillus sp.]
Inhibitors (-): 1,10-phenanthroline [Paenibacillus sp.]; 4-chloromercuribenzoic acid [Paenibacillus sp.]; 5,5'-dithio-bis-2-nitrobenzoic acid [Paenibacillus sp.]; Ca2+ [Paenibacillus sp.]; Co2+ [Paenibacillus sp.]; Cu2+ (strong inhibition) [Paenibacillus sp.]; EDTA [Paenibacillus sp.]; iodoacetic acid [Paenibacillus sp.]; Mn2+ [Paenibacillus sp.]; no inhibition by 2-hydroxybiphenyl [Paenibacillus sp.]; N-ethylmaleimide [Paenibacillus sp.]; Na2SO4 [Paenibacillus sp.]; sulfate (slightly inhibiting) [Paenibacillus sp.]; Zn2+ [Paenibacillus sp.]
Specific activity: 6 µmol/min/mg (purified enzyme, pH 7.0, 50°C, substrate 3,6-dimethyldibenzothiophene-5,5-dioxide) [Paenibacillus sp.]; 12.4 µmol/min/mg (purified enzyme, pH 7.0, 50°C, substrate 4-methyldibenzothiophene-5,5-dioxide) [Paenibacillus sp.]; 22.4 µmol/min/mg (purified enzyme, pH 7.0, 50°C, substrate 1-methyldibenzothiophene-5,5-dioxide) [Paenibacillus sp.]; 29.6 µmol/min/mg (purified enzyme, pH 7.0, 50°C, substrate 3-methyldibenzothiophene-5,5-dioxide) [Paenibacillus sp.]; 37.2-40 µmol/min/mg (purified enzyme, pH 7.0, 50°C, substrate dibenzothiophene-5,5-dioxide) [Paenibacillus sp.]; 38.4 µmol/min/mg (purified enzyme, pH 7.0, 50°C, substrate 2-methyldibenzothiophene-5,5-dioxide) [Paenibacillus sp.]; 62.4 µmol/min/mg (purified enzyme, pH 7.0, 50°C, substrate 3,4,6-trimethyldibenzothiophene-5,5-dioxide) [Paenibacillus sp.]; 77.2 µmol/min/mg (purified enzyme, pH 7.0, 50°C, substrate 4,6-dimethyldibenzothiophene-5,5-dioxide) [Paenibacillus sp.]
Subunits: homodimer (2 * 48000, SDS-PAGE) [Paenibacillus sp.]
Molecular weight: 48000 Da (2 * 48000, SDS-PAGE) [Paenibacillus sp.]; 120000 Da (gel filtration) [Paenibacillus sp.]
pH optimum: 5.5 [Paenibacillus sp.]
Temperature optimum: 45 °C [Paenibacillus sp.]
Temperature range: 30-65 °C (activity range, profile overview) [Paenibacillus sp.]
Thermal stability: 60 °C (purified enzyme, pH 7.0, highly stable up to) [Paenibacillus sp.]; 70 °C (purified enzyme, pH 7.0, inactivation) [Paenibacillus sp.]
Purification: native enzyme 47.6fold by anion exchange and hydrophobic interaction chromatography, followed by another different step of anion exchange chromatography and hydroxyapatite chromatography [Paenibacillus sp.]
Application: TdsA shows higher activity toward bulkier substrates than its mesophilic counterpart, DszA. These properties suggest the applicability of biodesulfmizatfon to the processing of actual petroleum fractions [Paenibacillus sp.]
Names used: DBT sulfone monooxygenase [Paenibacillus sp.]; dibenzothiophene sulfone monooxygenase [Paenibacillus sp.]; TdsA [Paenibacillus sp.]

Izumi, Y.; Ohshiro, T. Purification and characterization of enzymes involved in desulfurization of dibezothiophene in fossil fuels (2001), J. Mol. Catal. B, 11, 1061-1064.
Organisms: Rhodococcus erythropolis, Rhodococcus erythropolis D-1
Protein: Q6WE15 (gene dszA) [Rhodococcus erythropolis, Rhodococcus erythropolis D-1]
Natural substrates and products: dibenzothiophene-5,5-dioxide + 2 FMNH2 + O2 -> 2'-hydroxybiphenyl-2-sulfinate + 2 FMN + H2O [Rhodococcus erythropolis, Rhodococcus erythropolis D-1]
Substrates and products: dibenzothiophene-5,5-dioxide + 2 FMNH2 + O2 -> 2'-hydroxybiphenyl-2-sulfinate + 2 FMN + H2O (best substrate) [Rhodococcus erythropolis, Rhodococcus erythropolis D-1]; dibenz[c,e][1,2]oxathiin 6,6-dioxide + 2 FMNH2 + O2 -> 2,2'-dihydroxybiphenyl + 2 FMN + H2O (i.e. sultone) [Rhodococcus erythropolis, Rhodococcus erythropolis D-1]; no activity with dibenzothiophene and 2'-hydroxybiphenyl 2-sulfinic acid. DszA may recognize the sulfone moiety within the structure of DBT sulfone and sultone [Rhodococcus erythropolis, Rhodococcus erythropolis D-1]
Cofactors: FMNH2 [Rhodococcus erythropolis]
Function: metabolism (the enzyme is involved in the pathway of microbial dibenzothiophene desulfurization, overview) [Rhodococcus erythropolis]
Subunits: homodimer (2 * 50000, SDS-PAGE) [Rhodococcus erythropolis]
Molecular weight: 50000 Da (2 * 50000, SDS-PAGE) [Rhodococcus erythropolis]; 97000 Da (gel filtration) [Rhodococcus erythropolis]
pH optimum: 7 [Rhodococcus erythropolis]
Temperature optimum: 35 °C [Rhodococcus erythropolis]
Crystal structure: purified enzyme DszA, hanging drop vapour diffusion method, using a reservoir suliton containing 12% polyethylene glycol 400 and 0.2 M CaCl2, 4°C, X-ray diffraction structure determination and analysis [Rhodococcus erythropolis]
Purification: native enzyme to homogeneity by anion exchange and hydrophobic interaction chromatography, and gel filtration [Rhodococcus erythropolis]
Names used: DBT sulfone monooxygenase [Rhodococcus erythropolis]; dibenzothiophene sulfone monooxygenase [Rhodococcus erythropolis]; dszA [Rhodococcus erythropolis]